hsa-miR-374a-5p
Mus musculus, miRTarBase

Content: experimentally tested microRNA to target interactions; genes are those of the organism named

Repressed targets with strong evidence (1):
- Cebpb (CCAAT/enhancer binding protein beta): Luciferase reporter assay (site UUUUUUGUAUUA UA A A A A A UA GU); PMID 23468252
